Mechanistic landscape of metabolic stress in engineered S
Yeast Stress Response
to Synthetic Constructs. Musa Tartik, et al. ACS Synth Biol. 2026 Jan 30;15(2). PMC12930517, F1

Mechanistic landscape of metabolic stress in engineered S. cerevisiae. The figure presents the principal cellular mechanisms by which synthetic constructs induce metabolic stress in yeast. A outlines the primary sources of expression burden. These include high-copy plasmids, strong promoters, multigene pathways, redox-intensive enzymes, and secretory protein overload. B depicts the energetic consequences of this burden. These consequences involve increased ATP consumption and elevated AMP:ATP ratios. Such changes activate Snf1 kinase and indicate intracellular energy depletion. C describes redox imbalance from NADPH depletion and mitochondrial ROS leakage. This imbalance triggers Yap1 activation and the propagation of oxidative, proteotoxic, and ER-stress pathways. D shows Snf1-mediated metabolic rewiring. Markers include reduced ribosome biogenesis, mobilization of storage carbohydrates, redirection of metabolic flux toward respiration, and widespread suppression of anabolic processes. E synthesizes these responses into a unified “stressome.” This includes the heat shock response, oxidative stress defenses, unfolded protein response, metabolic stress signaling, and cell-wall integrity pathways. All are coordinated through multilayered feedback interactions

Automatic matches of the figure's words to Homo sapiens gene names (unchecked): HSR, HSF1, YAP1
